Innate Immune Responses in Hepatitis C Virus Infection
Innate Immune Responses in Hepatitis C Virus Infection. Kui Li, et al. Semin Immunopathol. ;35(1):53-72. PMC3732459, Figure 2

Viral dsRNAs and 5′-triphosphate-bearing, poly-U rich viral RNAs are recognized by the RLRs (RIG-I, MDA5 and LGP2) that are constitutively expressed in the cytoplasm and that initiate MAVS-dependent signaling leading to activation of IRF3/7 and NF-κB, and ultimately, synthesis of type I and III IFNs and inflammatory cytokines/chemokines. Viral dsRNAs can also be sensed by TLR3 in late endosomes and trigger a TRIF-dependent pathway activating innate immune responses. Both the RIG-I and TLR3 pathways are capable of sensing HCV infection in hepatocytes. Viral ssRNAs can be sensed by TLR7 or TLR8 in endosomes and activate MyD88-dependent innate immune responses. TLR7 operates exclusively in pDCs and mainly results in IRF7 activation and subsequent induction of IFN-α and IFN-λs, while TLR8 operates in mDCs and mainly leads to expression of NF-κB-dependent cytokines. pDCs use the TLR7 pathway to sense co-cultured HCV-infected hepatocytes, resulting in IFN-α production.

Possible Homo sapiens genes, matched automatically to the figure's text: TRIM25, TLR8, TLR7, TLR3, CTD, MAVS, TRAF3, TRAF6, TANK, TBK1, IRF3, IRF7, IRAK4, IRAK1, MYD88
